KCNG4 (Homo sapiens): relations recorded in HumanCyc
The pairs below are inferred automatically from reactions and complexes. Any citations are for those, not for the pair itself.

KCNG4 catalyses a step that follows the step catalysed by SLC24A1.
KCNG4 catalyses a step that precedes the step catalysed by SLC24A1.
KCNG4 controls transport of the chemical potassium(1+) [PMID 9023774, 9230439, 9452476, 9831708, 10025409, 10219239 and 51 more].